Pathway figure: Enhancing gold recovery from electronic waste via lixiviant metabolic engineering in Chromobacterium violaceum
Paper: Enhancing gold recovery from electronic waste via lixiviant metabolic engineering in Chromobacterium violaceum. Song Buck Tay, et al. Sci Rep. 2013;3:2236. PMC3715747, F7
Automatic matches of the figure's words to Homo sapiens gene names (unchecked): GCAT, PNP

Caption: The cyanogenic pathway is highlighted in blue. Up-regulations are represented in red, and down-regulations are represented in green. The identities of proteins and enzymes detected in the study are shown in .
